IPL1 (SGD:S000006130)
Organism: Saccharomyces cerevisiae S288C
Type: Gene Ontology causal activity model

Annotated activities:
- IPL1 acts in chromosome segregation [PMID 8293973]
- IPL1 acts in regulation of mitotic spindle assembly [PMID 24386320]
- IPL1 acts in meiotic sister chromatid segregation [PMID 17289568]
- IPL1 acts in homologous chromosome segregation [PMID 17289568]
- IPL1 acts in mitotic DNA integrity checkpoint signaling [PMID 16651657]
- IPL1 acts in attachment of spindle microtubules to kinetochore [PMID 10072382]
- IPL1 acts in mitotic spindle disassembly [PMID 12566427]
- IPL1 acts in regulation of cytokinesis [PMID 16615892]
- IPL1 acts in negative regulation of protein import into nucleus during spindle assembly checkpoint [PMID 23177738]
- IPL1 acts in regulation of mitotic cell cycle spindle assembly checkpoint [PMID 16327780]
- IPL1 has protein kinase activity; input DAM1 [PMID 11799062]
- IPL1 has protein kinase activity; input SHE1 [PMID 23142046]
- IPL1 has protein kinase activity [PMID 16143104]
- IPL1 has protein kinase activity; input CDC13 [PMID 25387524]
Other statements:
- IPL1 (located in cytoplasm) [PMID 22842922]
- IPL1 (located in kinetochore microtubule) [PMID 11724818]
- IPL1 (located in kinetochore) [PMID 12566427]
- IPL1 (located in microtubule) [PMID 22842922]
- IPL1 (located in nucleus) [PMID 22842922]
- IPL1 (located in spindle microtubule) [PMID 11511347]
- IPL1 (located in spindle midzone) [PMID 12566427]
- IPL1 (located in spindle) [PMID 12566427]
- IPL1 (part of chromosome passenger complex) [PMID 19158380]